Curated chemical-gene interactions, Comparative Toxicogenomics Database
Organism: Mus musculus

The compound results in decreased expression of protein:
- Hif1a (PMID 22537771)

Compound: L-4F peptide (MeSH C472885)
